Schematic of proposed signaling involved in the effect of COX-2 in H/R-induced cardiomyocytes apoptosis
Cox-2 Inhibition Protects against Hypoxia/Reoxygenation-Induced Cardiomyocyte Apoptosis via Akt-Dependent Enhancement of iNOS Expression. Lei Pang, et al. Oxid Med Cell Longev. 2016;2016:3453059. PMC5067333, F9

Schematic of proposed signaling involved in the effect of COX-2 in H/R-induced cardiomyocytes apoptosis. In cardiomyocytes, COX-2 was strongly induced in response to H/R stimulation in NFκB-dependent way. Acute pretreatment with NS398, the COX-2 specific inhibitor, can protect against H/R-induced cell injury and apoptosis through attenuation of proinflammatory cytokines expression, ROS formation, and activation of Akt/iNOS/NO signaling pathway.
